Pathway: acetyl-CoA biosynthesis
Organism: Onion yellows phytoplasma (strain OY-M)

Class: Metabolic intermediate biosynthesis

Sub-pathway: acetyl-CoA from acetate
Step 1 of 2: Acetate kinase, gene ackA (PAM_159), UniProt Q6YR57, EC 2.7.2.1
  acetate + ATP = acetyl phosphate + ADP [RHEA:11352]
  Cofactors: Mg(2+), Mn(2+)
  Location: Cytoplasm
  Evidence for the pathway: by sequence model
